naringenin C-glucosylation (MetaCyc pathway; reactions matched in BKMS-react)

1. UDP-alpha-D-glucose + 1-(4-hydroxyphenyl)-3-(2,4,6-trihydroxyphenyl)propane-1,3-dione = 3-C-glucosyl-2,4,4,6-tetrahydroxydibenzoylmethane + UDP + H+
   enzyme: 2-hydroxyflavanone C-glucosyltransferase (EC 2.4.1.360)
   note: natural substrates
   ids: MetaCyc RXN-11685
2. (2S)-naringenin + reduced [NADPH-hemoprotein reductase] + dioxygen = 2-hydroxynaringenin + oxidized [NADPH-hemoprotein reductase] + H2O + H+
   enzyme: flavanone 2-hydroxylase (EC 1.14.14.162)
   note: natural substrates, generic, protein
   ids: MetaCyc RXN-14069
3. 3-C-glucosyl-2,4,4,6-tetrahydroxydibenzoylmethane = vitexin + H2O
   enzyme:  (EC 4.2.1.M14)
   note: natural substrates
   ids: MetaCyc RXN-11686
4. 3-C-glucosyl-2,4,4,6-tetrahydroxydibenzoylmethane = isovitexin + H2O
   enzyme:  (EC 4.2.1.M14)
   note: natural substrates
   ids: MetaCyc RXN-14076
5. 3-C-glucosyl-2,4,4,6-tetrahydroxydibenzoylmethane = 6-C-glucosyl-2-hydroxynaringenin
   enzyme: no enzyme assigned
   note: natural substrates
   ids: MetaCyc RXN-18753
6. 2-hydroxynaringenin = 1-(4-hydroxyphenyl)-3-(2,4,6-trihydroxyphenyl)propane-1,3-dione
   enzyme: no enzyme assigned
   note: natural substrates
   ids: MetaCyc RXN-11684
Gene names in square brackets are Swiss-Prot proteins with that EC number.